methnaridine
Type: synthetic organic

Targets:
1.  (pIC50 8.2; plasmodium falciparum dd2; SYBR Green I assay; PMID 32959888)
2.  (pIC50 8.2; plasmodium falciparum 3d7; SYBR Green I assay; PMID 32959888)